4-chloronitrobenzene degradation in Comamonas testosteroni (Pseudomonas testosteroni)

Class: Xenobiotic degradation

Member: Chloronitrobenzene nitroreductase, gene cnbA, UniProt Q5XW77, EC 1.7.1.16
  N-phenylhydroxylamine + 2 NADP(+) + H2O = nitrobenzene + 2 NADPH + 2 H(+) [RHEA:52884] PMID:16517619
  Cofactors: FMN
  Evidence for the pathway: curator inference (PMID:16517619)
Member: 2-aminophenol 1,6-dioxygenase subunit alpha, gene cnbCa, UniProt Q6J1Z5
  Function: Component of the 2-aminophenol 1,6-dioxygenase (APD) complex that catalyzes the ring fission of 2-aminophenol to produce 2-aminomuconic semialdehyde. CnbCa may have a role in the stability of the complex. The complex is also active on other substrates such as 2-amino-5-chlorophenol (68% activity), protocatechuate (33% activity) and catechol (5% activity). Both 2-aminophenol and 2-amino-5-cholorophenol are likely native substrates for this dioxygenase which is involved in the reductive degradation pathway of both nitrobenzene (NB) and 4-chloronitrobenzene (4-CNB), allowing C.testosteroni strain CNB-1 to grow on these compounds as sole source of carbon, nitrogen, and energy.
Member: 2-aminophenol 1,6-dioxygenase subunit beta, gene cnbCb, UniProt Q6J1Z6, EC 1.13.11.74, 1.13.11.76
  2-aminophenol + O2 = 2-aminomuconate 6-semialdehyde [RHEA:26305] PMID:15580337
  2-amino-5-chlorophenol + O2 = 2-amino-5-chloromuconate 6-semialdehyde [RHEA:37543] PMID:15580337
  Cofactors: Fe(2+)
  Regulation: Complete loss of activity in the presence of Ni(2+), Co(2+), Cd(2+), Zn(2+) and hydrogen peroxide, however activity with hydrogen peroxide partially restored upon addition of excess ascorbate. Partially inhibited by Fe(2+), Mg(2+), Ca(2+), Mn(2+), Cu(2+) and also by EDTA, at 2 mM concentration. Total activity inhibited in the presence of catechol or 4-nitrocatechol but completely restored after removal of catechol and addition of 2 mM Fe(2+) and 5 mM ascorbate.
Member: 2-amino-5-chloromuconic acid deaminase, gene cnbH, UniProt Q38M35, EC 3.5.99.5
  (2Z,4E)-2-aminomuconate + H2O = (3E)-2-oxohex-3-enedioate + NH4(+) [RHEA:20996] PMID:16517619
  Function: Involved in the biodegradation of nitroaromatic and chlorinated nitroaromatic compounds. Catalyzes the conversion of 2-amino-5-chloromuconic acid into 2-hydroxy-5-chloromuconic acid and ammonia. Also able to catalyze the transformation of 2-aminomuconic acid into 2-hydroxymuconic acid.
  Evidence for the pathway: curator inference (PMID:16517619)
Member: 2-amino-5-chloromuconate deaminase, gene cnbZ, UniProt Q09KQ6, EC 3.5.99.11
  (2Z,4E)-2-aminomuconate + H2O = (2Z,4E)-2-hydroxyhexa-2,4-dienedioate + NH4(+) [RHEA:49460] PMID:16517619, PMID:17259310
  Regulation: Cysteine residue modifying agents such as p-chloromercuribenzoate and the SH-binding metals Zn(2+), Ni(2+) and Cu(2+) completely inhibit deaminase activity, whereas Ca(2+), Mg(2+) and the histidine residue-modifying agent diethyl pyrocarbonate inhibit the activity by 23 to 50%.
  Evidence for the pathway: experimental (PMID:16517619)
